dimethyl sulfide degradation II (oxidation)

Organisms with evidence: Pseudomonas putida, Pseudomonas fluorescens Pf0-1
Source: MetaCyc

Steps:
1. dimethyl sulfide + oxygen + NADH + H+ => dimethyl sulfoxide + H2O + NAD+ (EC 1.14.13.245; RXN-20073)
   enzyme: dimethylsulfide oxygenase, encoded by dsoC (O32430) + dsoF (O32433) + dsoE (O32432) + dsoD (O32431) + dsoB (O32429)
2. dimethyl sulfoxide + oxygen + NADH + H+ => dimethyl sulfone + H2O + NAD+ (EC 1.14.13.245; RXN-9767)
   enzyme: dimethylsulfoxide oxygenase, encoded by dsoC (O32430) + dsoF (O32433) + dsoE (O32432) + dsoD (O32431) + dsoB (O32429)
3. dimethyl sulfone + oxygen + FMNH2 => H2O + methanesulfinate + formaldehyde + FMN + 2 H+ (EC 1.14.14.35; RXN-14709)
   enzyme: dimethylsulfone monooxygenase [Pseudomonas putida], encoded by sfnG (Q65YW9)
   enzyme: dimethylsulfone monooxygenase [Pseudomonas fluorescens], encoded by sfnG (Pfl01_2879)
4. methanesulfinate + oxygen + FMNH2 => methanesulfonate + H2O + FMN + H+ (RXN-14710; spontaneous)
5. methanesulfonate + oxygen + FMNH2 => formaldehyde + sulfite + FMN + H2O + 2 H+ (EC 1.14.14.34; RXN-18086)
   enzyme: methanesulfonate monooxygenase [Pseudomonas putida], encoded by msuD (O85764); cofactors: FMN

Genes (7): dsoC, dsoF, dsoE, dsoD, dsoB, sfnG, msuD

Identifier: PWY-6059
Synonyms: DMS degradation; dimethylsulfide degradation II (oxidation)
Pathway class: Dimethylsulfide Degradation
Linked pathways: sulfite -> Sulfite Oxidation
Expected taxonomic range: Bacteria
